L-tyrosine biosynthesis III

Organisms with evidence: Actinoplanes missouriensis, Zea mays
Source: MetaCyc

Identifier: PWY-6120
Pathway class: L-tyrosine Biosynthesis
Expected taxonomic range: Embryophyta; Fungi; Bacteria
Key reactions: arogenate dehydrogenase
References: PMID 15171683, 3298985, 4379953, 2590341, 12354106, 4206476

Summary:
General Background

The three aromatic amino acids, L-tryptophan, L-tyrosine, and L-phenylalanine, derived from the common precursor chorismate, are constituents of proteins, and precursors of many plant secondary metabolites. Two steps are required for conversion of prephenate to L-tyrosine: a dehydrogenation/decarboxylation and a transamination. Two possible routes for this conversion are known. In the route described in L-tyrosine biosynthesis I the decarboxylation occurs first, resulting in the intermediate 4-hydroxyphenylpyruvate, followed by a transamination to L-tyrosine. In the second route, described here, transamination occurs first, resulting in formation of L-arogenate, which is subsequently decarboxylated to L-tyrosine.

While the first route has been confirmed in many microorganisms, including E.coli and yeast, some other bacteria, including cyanobacteria, as well as many plants, employ the arogenate route [PMID 4206476, 3298985]. The two routes have been reported to co-exist in many microorganisms. In addition, the 4-hydroxyphenylpyruvate route cannot be completely ruled out for plants based on these facts:

1) early studies detected prephenate dehydrogenase activity in mung bean shoots [PMID 4379953].

2) the Arabidopsis arogenate dehydrogenase TyrAAT2 presents a weak prephenate dehydrogenase activity [PMID 12354106], even though the high Km for prephenate and low specific activity of prephenate dehydrogenase reaction indicates the reaction is unlikely physiologically significant.

Two types of arogenate dehydrogenase are known, that utilze either NADP+ or NAD+. These two types are described by the pathways L-tyrosine biosynthesis II and L-tyrosine biosynthesis III, respectively.

About This Pathway

The two key reactions in this pathway are catalyzed by the enzymes prephenate aminotransferase and arogenate dehydrogenase, respectively.

Arogenate is the branch-point and the immediate precursor for the synthesis of both tyrosine and phenylalanine. Arogenate dehydrogenase is the key enzyme channeling arogenate towards tyrosine synthesis. Its activity is strongly feedback inhibited by tyrosine.

The Arabidopsis arogenate dehydrogenase [PMID 12354106], as well as the enzyme from the cyanobacterium Synechocystis sp. PCC 6803 [PMID 15171683], are strictly NADP-dependent (see L-tyrosine biosynthesis II). The enzymes from maize [Byng81] and the actinobacterium Actinoplanes missouriensis [PMID 2590341] are strictly NAD-dependent.

Reactions in order:
1. chorismate <=> prephenate (EC 5.4.99.5; CHORISMATEMUT-RXN)
   enzyme: chorismate mutase [Arabidopsis thaliana], encoded by AtCM2 (At5g10870); located in cytosol
   enzyme: chorismate mutase [Salinispora tropica], encoded by Strop_3818 (A4XBF0)
   enzyme: chorismate mutase, gene not recorded (protein AroH); inhibited by prephenate
   enzyme: chorismate mutase [Escherichia coli], encoded by tyrA (b2600); inhibited by L-tyrosine, prephenate; located in cytosol
   enzyme: chorismate mutase [Arabidopsis thaliana], encoded by AtCM1 (At3g29200); activated by L-tryptophan (allosteric); inhibited by L-phenylalanine (allosteric), L-tyrosine (allosteric); located in chloroplast
   enzyme: chorismate mutase [Arabidopsis thaliana], encoded by CM3 (At1g69370); activated by L-tryptophan (allosteric); inhibited by L-tyrosine (allosteric), L-phenylalanine (allosteric); located in chloroplast
   enzyme: chorismate mutase [Escherichia coli], encoded by pheA (b2599); inhibited by (S)-2-hydroxyglutarate, prephenate (competitive), citrate (competitive), L-phenylalanine (allosteric), 2,4,6-trinitrobenzene sulfonate; located in cytosol
   enzyme: chorismate mutase [Bacillus subtilis], encoded by aroA
   enzyme: chorismate mutase [Bacillus subtilis], encoded by aroH; located in cytosol
2. prephenate + L-aspartate <=> L-arogenate + oxaloacetate (EC 2.6.1.78; PREPHENATE-ASP-TRANSAMINE-RXN)
   enzyme: glutamate-prephenate aminotransferase, gene not recorded
3. prephenate + L-glutamate <=> L-arogenate + 2-oxoglutarate (EC 2.6.1.79; PREPHENATE-TRANSAMINE-RXN)
   enzyme: prephenate aminotransferase, gene not recorded
   follows step 1
4. L-arogenate + NAD+ => L-tyrosine + CO2 + NADH (EC 1.3.1.43; CYCLOHEXADIENYL-DEHYDROGENASE-RXN)
   enzyme: arogenate dehydrogenase [Zea mays], encoded by AroDH-1 (B4FY98); inhibited by L-tyrosine (competitive)
   follows step 2

Genes (9): AtCM2, Strop_3818, tyrA, AtCM1, CM3, pheA, aroA, aroH, AroDH-1
